# Acetic ester
KEGG compound C01883
Also called: Acetyl ester

Properties
- Formula: C2H3O2R

Reactions
- Acetyl-CoA + Alcohol <=> CoA + Acetic ester (R00627, EC 2.3.1.84)
- Acetic ester + H2O <=> Alcohol + Acetate (R00628, EC 3.1.1.6)

Comment
- Generic compound in reaction hierarchy

Cross-references
- PubChem: 4996
- ChEBI: 27750 47622
